Organism: Homo sapiens

Regulation collected from pathway and interaction resources:
- CNGA4 (Cyclic nucleotide-gated channel alpha-4) acts on [this complex] [Cellinker; PMID 11739960]

Intercellular roles and location: adhesion, cell adhesion, ion channel, plasma membrane, receptor, transmembrane, transporter

Target: CNGA4+CNGB1
Identifier: complex of Q14028_Q8IV77